Pathway figure: Impact of excess eIF5 or eIF2Bɛ on MFC and eIF2/eIF2B complex assembly
Paper: An eIF5/eIF2 complex antagonizes guanine nucleotide exchange by eIF2B during translation initiation. Chingakham Ranjit Singh, et al. EMBO J. 2006 Oct 4;25(19):4537-4546. PMC1589998, F7
Text mining of the figure suggests these Homo sapiens genes: MTG1, OTC

Caption: Impact of excess eIF5 or eIF2Bɛ on MFC and eIF2/eIF2B complex assembly. Numbers in circles represent eIFs. (A, B) A standard initiation cycle is presented focusing on eIF2–factor interactions. Factors are numbered in black and connected in a currently accepted sequence with black arrows, but with the addition of an eIF2·GDP/eIF5 complex that is shown here as forming upon eIF release from initiating ribosomes. (A) Additional competing complexes, identified in this study, form in the presence of excess eIF5 (gray circles labeled 5) and are shown in gray outlined square boxes with connecting gray arrows to indicate possible connection routes with the main pathway. However, TC+5 complex may transiently form as a natural MFC intermediate (). Likewise, it is possible that the eIF2B/eIF2/eIF5 complex is a transient intermediate before eIF5 displacement from the eIF2/eIF5 complex (see Discussion). (B) By analogy with hc eIF5, proposed complexes formed by excess eIF2Bɛ (gray diamonds labeled ɛ) are shown in gray outlined boxes connected with gray arrows to the main pathway (black factors and arrows).
